Organism: Homo sapiens

Complexes listed under this subunit:
- ATG2A, [this subunit] x3, WDR45 [PDB; PDB:8kc3, PDB:8y1l]
- [this subunit] x6 [PDB; PDB:7jlq, PDB:8kbz, PDB:7jlo, PDB:7jlp, PDB:6wr4, PDB:6wqz]
- HT_DM_Cluster257: ATG9B, [this subunit], KRTCAP2, FAR1, FAR2, ABCB6 [Compleat; PMID 22036573]

Subunit: ATG9A